Hoxd10 (MGI:MGI:96202)
Organism: Mus musculus
Type: Gene Ontology causal activity model

Annotated activities:
- Hoxd10 has DNA binding [direct assay: PMID 1756725]
- Hoxd10 has DNA-binding transcription factor activity [direct assay: PMID 1756725]
- Hoxd10 has chromatin binding; input Shh [direct assay: PMID 16672333]
- Hoxd10 acts causally upstream of or within anterior/posterior pattern specification (occurs in lumbar vertebra) [genetic interaction: PMID 12869760]
- Hoxd10 acts causally upstream of or within embryonic skeletal system morphogenesis [genetic interaction: PMID 10642795]
- Hoxd10 acts causally upstream of or within skeletal system development (results in development of S4 vertebra) [genetic interaction: PMID 12869760]
- Hoxd10 acts causally upstream of or within proximal/distal pattern formation (occurs in hindlimb) [genetic interaction: PMID 12869760]
- Hoxd10 acts causally upstream of or within skeletal muscle tissue development (results in development of hindlimb) [genetic interaction: PMID 10642795]
- Hoxd10 acts causally upstream of or within skeletal system development (results in development of S1 vertebra) [genetic interaction: PMID 12869760]
- Hoxd10 acts causally upstream of or within skeletal system development (results in development of L2 vertebra) [genetic interaction: PMID 12869760]
- Hoxd10 acts causally upstream of or within proximal/distal pattern formation (occurs in forelimb) [genetic interaction: PMID 12869760]
- Hoxd10 acts causally upstream of or within neuromuscular process [genetic interaction: PMID 18065432]
- Hoxd10 acts causally upstream of or within skeletal system development (results in development of L3 vertebra) [genetic interaction: PMID 12869760]
- Hoxd10 acts causally upstream of or within skeletal system development (results in development of L5 vertebra) [genetic interaction: PMID 12869760]
- Hoxd10 acts causally upstream of or within peripheral nervous system neuron development (occurs in hindlimb) [genetic interaction: PMID 10642795]
- Hoxd10 acts causally upstream of or within hindlimb morphogenesis [genetic interaction: PMID 10642795]
- Hoxd10 acts causally upstream of or within skeletal muscle tissue development (results in development of forelimb) [genetic interaction: PMID 10642795]
- Hoxd10 acts causally upstream of or within spinal cord motor neuron cell fate specification (occurs in L1 vertebral cartilage condensation) [genetic interaction: PMID 18065432]
- Hoxd10 acts causally upstream of or within skeletal system development (results in development of pelvic girdle skeleton) [genetic interaction: PMID 12869760]
- Hoxd10 acts causally upstream of or within positive regulation of transcription by RNA polymerase II (input Shh) [direct assay: PMID 16672333]
- Hoxd10 acts causally upstream of or within spinal cord motor neuron cell fate specification (occurs in L2 vertebral cartilage condensation) [genetic interaction: PMID 18065432]
- Hoxd10 acts causally upstream of or within skeletal system development (results in development of S2 vertebra) [genetic interaction: PMID 12869760]
- Hoxd10 acts causally upstream of or within skeletal system development (results in development of L6 vertebra) [genetic interaction: PMID 12869760]
- Hoxd10 acts causally upstream of or within skeletal system development [mutant phenotype: PMID 9409668]
- Hoxd10 acts causally upstream of or within regulation of gene expression [genetic interaction: PMID 23760953]
- Hoxd10 acts causally upstream of or within skeletal system development (results in development of S3 vertebra) [genetic interaction: PMID 12869760]
- Hoxd10 acts causally upstream of or within peripheral nervous system neuron development (occurs in forelimb) [genetic interaction: PMID 10642795]
- Hoxd10 acts causally upstream of or within anterior/posterior pattern specification (occurs in sacral vertebra) [genetic interaction: PMID 10642795, PMID 12869760]
- Hoxd10 acts causally upstream of or within embryonic limb morphogenesis [genetic interaction: PMID 12869760]
- Hoxd10 acts causally upstream of or within skeletal system development (results in development of L4 vertebra) [genetic interaction: PMID 12869760]
- Hoxd10 acts causally upstream of or within anterior/posterior pattern specification (occurs in pelvic girdle skeleton) [genetic interaction: PMID 12869760]
- Hoxd10 acts causally upstream of or within adult locomotory behavior [genetic interaction: PMID 10642795]
- Hoxd10 acts causally upstream of or within skeletal system development (results in development of L1 vertebra) [genetic interaction: PMID 12869760]
- Hoxd10 acts causally upstream of or within forelimb morphogenesis [genetic interaction: PMID 10642795]
- Hoxd10 acts causally upstream of or within positive regulation of transcription by RNA polymerase II [direct assay: PMID 1756725]
- Hoxd10 acts causally upstream of or within single fertilization [genetic interaction: PMID 23760953]